Organism: Arabidopsis thaliana
Source: PlantGSEA

Genes (9):
- AT1G13360 (uncharacterized protein)
- AMY2 (alpha-amylase-like 2)
- BTS (zinc finger protein-like protein)
- AT1G35560 (TCP family transcription factor)
- HGO (homogentisate 1,2-dioxygenase)
- CYP79F2 (cytochrome P450, family 79, subfamily F, polypeptide 2)
- HSP90.1 (heat shock-like protein)
- CYP708A3 (cytochrome P450, family 708, subfamily A, polypeptide 3)
- AFP1 (ABI five binding protein)

Gene set: BOUCHABKE-COUSSA_ESK1-5/WT(1<RATIO<15)_UP_WT_DN
Genes between 2 and 3 times more expressed  in esk1-5 than in wild type (1 <ratio< 1,5) and weakly expressed in wild type (File 1 PubmedID:19061521)
Collection: Literature
